Pathway: pentose phosphate pathway
Organism: Escherichia coli O127:H6 (strain E2348/69 / EPEC)

Class: Carbohydrate degradation

Sub-pathway: D-ribose 5-phosphate from D-ribulose 5-phosphate (non-oxidative stage)
Step 1 of 1: Ribose-5-phosphate isomerase A, gene rpiA (E2348C_3165), UniProt B7UHW1, EC 5.3.1.6
  aldehydo-D-ribose 5-phosphate = D-ribulose 5-phosphate [RHEA:14657]
  Function: Catalyzes the reversible conversion of ribose-5-phosphate to ribulose 5-phosphate.
  Evidence for the pathway: by sequence model

Sub-pathway: D-ribulose 5-phosphate from D-glucose 6-phosphate (oxidative stage)
Step 2 of 3: 6-phosphogluconolactonase, gene pgl (E2348C_0644), UniProt B7ULP0, EC 3.1.1.31
  6-phospho-D-glucono-1,5-lactone + H2O = 6-phospho-D-gluconate + H(+) [RHEA:12556]
  Evidence for the pathway: by sequence model
